Regulon: LexA regulon
Species: Pseudomonas stutzeri A1501
Database: RegPrecise 3
Biological process: SOS response
Effector: DNA damage
Regulator family: LexA
Regulator locus tag: PST_1734
Regulog: LexA - Pseudomonadaceae
Regulator type: Transcription factor
Regulation mode: repressor
Size: 18 genes in 12 operons
Method: comparative genomics reconstruction; positions are relative to the first gene's start codon

Regulated operons:
Operon imuA
  Site: ACTGTATCTATATACAGT at 24 (score 5.7)
  imuA (PST_2344): Predicted RecA/RadA recombinase
Operon ruvC-ruvA-ruvB
  Site: ACTGGATAAATAGACAGC at -29 (score 5.4)
  ruvC (PST_2810): Crossover junction endodeoxyribonuclease RuvC (EC 3.1.22.4)
  ruvA (PST_2809): Holliday junction DNA helicase RuvA
  ruvB (PST_2808): Holliday junction DNA helicase RuvB
Operon topB
  Site: ACTGTATGTCCATACAGA at -184 (score 5.3)
  topB (PST_2913): DNA topoisomerase III (EC 5.99.1.2)
Operon yebG
  Site: GCTGTACAAATAAACAGT at -47 (score 5.3)
  yebG (PST_3169): SOS regulon DNA damage-inducible protein
Operon dinG
  Site: ACTGAAAATATATACAGC at -120 (score 5.4)
  dinG (PST_1523): ATP-dependent helicase DinG/Rad3
Operon PF04055
  Site: ACTGTATATATAAACAGC at 217 (score 6)
  PF04055 (PST_4159): DNA repair photolyase
Operon lexA-sulA
  Sites: ACTGTATATAATCCCAGT at -215 (score 5.5); ACTGTATAAAAGAACAGA at -196 (score 5.5)
  lexA (PST_1734): SOS-response repressor and protease LexA (EC 3.4.21.88)
  sulA (PST_1733): Cell division inhibitor sulA
Operon recN
  Site: ACTGTATAAATAGCCAGC at -41 (score 5.7)
  recN (PST_3329): DNA repair protein RecN
Operon PSEEN2356-PSEEN2355
  Site: ACTGTATATGCAAACAGT at -7 (score 5.5)
  PSEEN2356 (PST_3962): Radical SAM domain protein
  PSEEN2355 (PST_3963): Domain often clustered or fused with uracil-DNA glycosylase
Operon recA-recX
  Site: ACTGTCTACTTATACAGT at -57 (score 5.6)
  recA (PST_1508): Recombinase A
  recX (PST_1509): Regulatory protein RecX
Operon PF08774-COG1199
  Site: ACTGTATAAATAGCCAGC at -60 (score 5.7)
  PF08774 (PST_2108): Hypothetical protein, restriction endonuclease-like VRR-NUC domain
  COG1199 (PST_2107): Rad3-related DNA helicases
Operon PF07130
  Site: GCTGTACAAATAAACAGT at -47 (score 5.3)
  PF07130 (PST_3169): Conserved hypothetical protein
